Pathway figure: Pathways modulating the yeast lifecycle
Paper: Insights into the Conserved Regulatory Mechanisms of Human and Yeast Aging. Rashmi Dahiya, et al. Biomolecules. 2020 Jun;10(6):882. PMC7355435, F2
Text mining of the figure suggests these Homo sapiens genes: PRKACG, PRKAR1A, PRKAR2A, PRKAR2B, PRKACA, PRKACB, PRKAR1B

Caption: Pathways modulating the yeast lifecycle. Illustration of the major pathways that modulate yeast aging. (1) Calorie restriction mitigates the detrimental changes associated with aging. CR-mediated RLS extension is driven by both NAD+ salvage genes like SIR2 as well as Sir2-independent mechanisms modulated by reduced TOR/Sch9 and Ras-PKA signaling pathways, which play significant roles in growth metabolism and stress response. (2) A member of the sirtuins family, SIR2, an NAD+-dependent deacetylase-mediated aging pathway, represents the major player of yeast aging. SIR2 overexpression extends yeast RLS by suppressing ERCs formation through rDNA instability. SIR2 deletion leads to a shorter lifespan of daughter cells resulting from a defect in the asymmetric retention of oxidatively damaged proteins. (3) Nutrient response affects the aging pathways in many ways and regulates TOR signaling which is inhibited by nutrient stress. (4) Mitochondrial dysfunctions could initiate a retrograde response to regulate aging. Moreover, Yno1 modulates the accumulation of ROS. (5) The UPR mechanism helps in the removal of protein aggregates formed in response to the defective mechanism accompanying aging. HSPs and chaperone overexpression helps in the removal of damaged protein aggregates. (6) Sch9 can also be independently regulated by Snf1 through Sip2 acetylation, a component of the yeast Snf1 complex. These pathways are highly conserved and play similar roles in the modulation of the longevity of flies, worms, and mice.
